Caption: A model to depict the role of HRD1 in an anti-Warburg effect in breast cancer
Paper: Anti-Warburg effect by targeting HRD1-PFKP pathway may inhibit breast cancer progression. Ya Fan, et al. Cell Commun Signal. 2021;19:18. PMC7883444, F7
Pathway figure: Model to depict the role of HRD1 in an anti-Warburg effect in breast cancer
